Glycan: (Gal)3 (Glc)1 (GlcNAc)1 (Cer)1
KEGG glycan G00038

Properties
  Mass: 851.8 (Cer)
  Composition: (Gal)3 (Glc)1 (GlcNAc)1 (Cer)1

Reactions
  UDP-D-galactose + Lc4Cer <=> UDP + G00038 (R06169, EC 2.4.1.87)
  GDP-L-fucose + G00038 <=> GDP + Type IB glycolipid (R06170, EC 2.4.1.69)

Pathways
  Glycosphingolipid biosynthesis - lacto and neolacto series (map00601)
  Metabolic pathways (map01100)

Classification
  Lipids > SP  Sphingolipids > SP05 Neutral glycosphingolipids > SP0504 Galbeta1-3GlcNAcbeta1-3Galbeta1-4Glc- (Lacto series)

Comment
  Same as: C22481

Cross-references
  CCSD
  GlyTouCan: G56390QA
  LIPIDMAPS: LMSP0504AQ00
  JCGGDB: JCGG-STR030508
